Organism: Shewanella sp. (strain ANA-3)

Sub-pathway: dTMP from thymine
Step 1 of 2: Thymidine phosphorylase, gene deoA (Shewana3_1042), UniProt A0KU08, EC 2.4.2.4
  thymidine + phosphate = 2-deoxy-alpha-D-ribose 1-phosphate + thymine [RHEA:16037]
  Evidence for the pathway: by sequence model

Pathway: dTMP biosynthesis via salvage pathway (pyrimidine metabolism) in Shewanella sp. (strain ANA-3).
